Reaction: Fatty-Acids + Lyso-Glycosphingolipids = Glycosphingolipids + H2O
Not balanced or not checked.

The same reaction in each source database:
- ModelSEED: H2O + Glycosphingolipids = Fatty-Acids + Lyso-Glycosphingolipids

Names: glycosphingolipid ceramide deacylase; 3.5.1.69-RXN.c; glycosphingolipid amidohydrolase; glycosphingolipid deacylase
EC numbers: 3.5.1.69 (glycosphingolipid deacylase)
Source identifiers: ModelSEED rxn18165
MetaNetX MNXR174499
